TRMT6: innate immunity interactions
Curated in InnateDB. Organism: Homo sapiens.

FOXJ1 interacts with TRMT6 (physical association). two hybrid, PMID 21988832